CMTM8 (Homo sapiens): relations recorded in Comparative Toxicogenomics Database
Gene-to-gene relations here were derived automatically, often by joining two papers through a shared chemical. They need not mean that one gene acts on the other.

CMTM8 has its expression controlled by PPARA [PMID 19710929]; TGFB1 [PMID 30165855].
CMTM8 is affected by 17beta-estradiol [PMID 30165855]; Aflatoxin B2 alpha [PMID 30157460]; Arsenic [PMID 18414638]; Arsenic Trioxide [PMID 15761015]; CGP 52608 [PMID 28238834]; Lactic Acid [PMID 30851411]; N(alpha)-methyl-L-tryptophan [PMID 31054353]; aflatoxin B1 [PMID 20106945, 22100608, 27153756]; atrazine [PMID 22378314]; benzo[a]pyrene [PMID 22228805, 27901495, 32234424]; bisphenol A [PMID 30903817, 31601247]; cisplatin [PMID 19561079]; coumestrol [PMID 19167446]; cyclosporin A [PMID 25562108, 27989131]; entinostat [PMID 27188386]; methylmercury chloride [PMID 23179753]; ochratoxin A [PMID 29098329]; pirinixic acid [PMID 19710929]; protein kinase inhibitor [PMID 28003376]; sodium dodecyl sulfate [PMID 31734321]; sunitinib [PMID 31533062]; temozolomide [PMID 31758290]; valproic acid [PMID 17292431, 23179753, 24935251, 25979313, 27188386, 29154799].
CMTM8 is in a complex with RORA.